Puzzles, promises and a cure for ageing
Puzzles, promises and a cure for ageing. Jan Vijg, et al. Nature. ;454(7208):1065-1071. PMC2774752, F1

In this very simplified depiction, three main pathways, the IIS, TOR and mitochondrial pathway, are indicated. The pro-ageing activities of these pathways are conserved across species, with energy sensors, such as AMPK, as potentially important hubs in the complex networks that integrate them. However, it is important to note potential dissimilarities among species as well. Most, if not all, defects in the mitochondrial respiratory chain are lethal or cause disease in humans, but can increase lifespan in nematodes or yeast. In mammals, mitochondria play an important part in signalling apoptosis, which can either drive or retard ageing, depending on the cell type. There is evidence that many longevity signals converge on members of the FOXO and sirtuin protein families, which can interact. Note that SIR proteins can both activate and repress FOXO. Moreover, the effects of FOXO and SIR2 in cells can be either beneficial (for example, increasing antioxidant defence) or detrimental (for example, apoptosis), and may or may not promote organismal survival. For example, in mammals, SIRT1 dampens apoptosis by repressing FOXO, but also by repressing BAX activation, thereby preventing its oligomerization into the mitochondria outer membrane (cross), which normally triggers permeabilization of the membrane and release of soluble apoptogenic factors, such as cytochrome c, into the cytosol. Apoptosis can be beneficial, for example, by eliminating damaged cells and preventing cancer, or can be detrimental, by eliminating irreplaceable cells, such as neurons.

Automatic matches of the figure's words to Homo sapiens gene names (unchecked): BCL2, PI3, PTEN, BAX
